Structures of human IL-6/IL-6RA/gp130 hexameric complex (a), mouse LIFR in complex with human LIF (b), and human CNTF/CNTFRA/LIFR/gp130 (c) assembled from known crystallographic, biochemical, and electron microscopic data
Structural Biology of Shared Cytokine Receptors. Xinquan Wang, et al. Annu Rev Immunol. ;27:29-60. PMC3981547, F3

Structures of human IL-6/IL-6Rα/gp130 hexameric complex (a), mouse LIFR in complex with human LIF (b), and human CNTF/CNTFRα/LIFR/gp130 (c) assembled from known crystallographic, biochemical, and electron microscopic data. In (a) the model shown was derived from the crystal structure of the IL-6 hexamer headpiece () together with the single-particle reconstruction of the entire extracellular complex (). IL-6 signaling is mediated through homodimerization of gp130 in a symmetric hexameric arrangement with a nonsignaling IL-6Rα receptor. In (b) the model shown derives from the 4 Å crystal structure of the LIF/LIFR complex () missing the membrane-proximal domains that are depicted as cartoons. In (c), the quaternary LIFR/gp130/CNTF/CNTFRα complex is derived from a combination of the crystal structures of LIF/gp130 (), CNTF (), and a single-particle reconstruction of the entire quaternary complex (). CNTF signals through the asymmetric heterodimerization of gp130 and LIFR and the nonsignaling CNTFα receptor. In panel (d), the assembly pathway for IL-6 signaling is depicted as elucidated from References , . IL-6 first engages IL-6Rα through a site I interaction to form a composite interface (site II) that recruits gp130. This trimeric structure can then engage a second trimer through two site III interfaces to form a productive signaling complex.

Text mining of the figure suggests these Mus musculus genes: Cntf, di, Lifr, Lif, da, Ds
